# At5g35460 (Glycerophosphocholine acyltransferase 1, Q9FJB4), Arabidopsis thaliana

Lipid metabolism enzyme curated in SwissLipids (SLP:000001896). Curated reactions: 1.

- 1 (9Z)-octadecenoyl-CoA + 1 choline alfoscerate => 1 (9Z)-octadecenoyl-glycero-3-phosphocholine + 1 CoA [RHEA:56169]